# iglon5
Organism: Homo sapiens
Source: OmniPath, locational category of intercellular communication
Parent category: extracellular

Members (1):
1. IGLON5